CADM4 (Homo sapiens): relations recorded in Comparative Toxicogenomics Database
Gene-to-gene relations here were derived automatically, often by joining two papers through a shared chemical. They need not mean that one gene acts on the other.

CADM4 has its expression controlled by NOG [PMID 27188386]; TGFB1 [PMID 30165855].
CADM4 is affected by (+)-catechin [PMID 24763279]; 17beta-estradiol [PMID 30165855]; FR900359 [PMID 37730182]; N(alpha)-methyl-L-tryptophan [PMID 31054353]; benzo[a]pyrene [PMID 30157460]; dorsomorphin [PMID 27188386]; entinostat [PMID 26272509, 27188386]; ivermectin [PMID 32959892]; panobinostat [PMID 26272509, 27188386]; pentanal [PMID 26079696]; potassium chromate [PMID 22714537]; sunitinib [PMID 31533062]; temozolomide [PMID 31758290]; tert-butyl hydroperoxide [PMID 15336504]; trichostatin A [PMID 24935251, 26272509, 27188386, 28542535]; valproic acid [PMID 21427059, 23179753, 24383497, 24935251, 26272509, 27188386 and 1 more].